FLT4 (Homo sapiens): relations recorded in PhosphoSitePlus

FLT4 controls phosphorylation of GLO1 [PMID 34838714].
FLT4 has its phosphorylation controlled by SRC [PMID 16076871, 18083107, 20431062, 21253578].